DYRK1A-HAN11 complex
Oryctolagus cuniculus, CORUM

DYRK1A-HAN11 complex inactivates glycogen synthase by phosphorylation of site 3a. Experimental results indicate that the 3a-kinase is an oligomeric protein.

Synonyms: DYRK1A-DCAF7 complex
Functions: protein phosphorylation; regulation of glycogen metabolic process
Cell line: rabbit skeletal muscle
Purification: reverse phase chromatography; ion exchange chromatography
Reference: PMID 14593110

Subunits (2):
- DCAF7 (DDB1 and CUL4 associated factor 7): Uncharacterized protein
- DYRK1A (dual specificity tyrosine phosphorylation regulated kinase 1A): Dual specificity tyrosine-phosphorylation-regulated kinase 1A
